Ciratin (cpd06647) in ModelSEED biochemistry

formula C28H34O15, charge 0, mass 610.0; SMILES COc1ccc([C@@H]2CC(=O)c3c(O)cc(O[C@@H]4O[C@H](CO[C@@H]5O[C@@H](C)[C@H](O)[C@@H](O)[C@H]5O)[C@@H](O)[C@H](O)[C@H]4O)cc3O2)cc1O; InChIKey QUQPHWDTPGMPEX-QJBIFVCTSA-N

Synonyms: (2S)-5-hydroxy-2-(3-hydroxy-4-methoxyphenyl)-4-oxo-3,4-dihydro-2H-chromen-7-yl 6-O-(6-deoxy-alpha-L-mannopyranosyl)-beta-D-glucopyranoside; (2S)-hesperidin; (S)-(-)-hesperidin; Cirantin; Hesperetin 7-O-rutinoside; Hesperidin; Hesperidoside; Mabioside

KEGG C09755, G00283; MetaCyc CPD-7075; ChEBI 28775

Formed in:
- Hesperetin + Rutinose => H2O + Ciratin (rxn16376, EC 3.2.1.168)
- UDP-L-rhamnose + hesperitin-7-O-beta-D-glucoside <=> UDP + H+ + Ciratin (rxn24427, EC 2.4.1.236)
Consumed in:
- H2O + Ciratin <=> beta-L-Rhamnose + hesperitin-7-O-beta-D-glucoside (rxn46354)